5-(N-(4-((4-ethylbenzyl)thio)phenyl)sulfamoyl)-2-methylbenzoic acid
Homo sapiens, Comparative Toxicogenomics Database, MeSH C000588958

5-(N-(4-((4-ethylbenzyl)thio)phenyl)sulfamoyl)-2-methylbenzoic acid results in decreased activity of protein:
- CYP2B6, CYP2C19, CYP2C8, CYP2C9, SLC22A8, SLCO1B1, SLCO1B3, SLCO2B1 (PMID 23631744)

Effects on cell and tissue processes:
- 5-(N-(4-((4-ethylbenzyl)thio)phenyl)sulfamoyl)-2-methylbenzoic acid results in decreased xenobiotic transmembrane transport, in Liver (PMID 23631744)
- [5-(N-(4-((4-ethylbenzyl)thio)phenyl)sulfamoyl)-2-methylbenzoic acid results in decreased xenobiotic transmembrane transport] which results in decreased import of 2-hydroxyatorvastatin, in Liver (PMID 23631744)
- [5-(N-(4-((4-ethylbenzyl)thio)phenyl)sulfamoyl)-2-methylbenzoic acid results in decreased xenobiotic transmembrane transport] which results in decreased import of 4-hydroxyatorvastatin, in Liver (PMID 23631744)
- [5-(N-(4-((4-ethylbenzyl)thio)phenyl)sulfamoyl)-2-methylbenzoic acid results in decreased xenobiotic transmembrane transport] which results in decreased import of Atorvastatin, in Liver (PMID 23631744)
- [5-(N-(4-((4-ethylbenzyl)thio)phenyl)sulfamoyl)-2-methylbenzoic acid results in decreased xenobiotic transmembrane transport] which results in increased abundance of 2-hydroxyatorvastatin, in Serum (PMID 23631744)
- [5-(N-(4-((4-ethylbenzyl)thio)phenyl)sulfamoyl)-2-methylbenzoic acid results in decreased xenobiotic transmembrane transport] which results in increased abundance of 4-hydroxyatorvastatin, in Serum (PMID 23631744)
- [5-(N-(4-((4-ethylbenzyl)thio)phenyl)sulfamoyl)-2-methylbenzoic acid results in decreased xenobiotic transmembrane transport] which results in increased abundance of Atorvastatin, in Serum (PMID 23631744)
